Relations of Homo sapiens LOXL2 in Recon X, through Pathway Commons
The pairs below are inferred automatically from reactions and complexes. Any citations are for those, not for the pair itself.

LOXL2 controls consumption of icosanoyl-CoA [PMID 10479480]; malonyl-CoA(5-) [PMID 10479480].
LOXL2 controls production of 3-oxodocosanoyl-CoA [PMID 10479480]; coenzyme A(4-) [PMID 10479480].